MNXR174101: beta-cyclodextrin glycosyltransferase

Reaction: cyclodextrin = 1-4-alpha-D-Glucan
Not balanced or not checked.
EC numbers: 2.4.1.19 (cyclomaltodextrin glucanotransferase)

The same reaction in each source database:
- ModelSEED rxn17549 (beta-cyclodextrin glycosyltransferase; (1->4)-alpha-D-glucan:(1->4)-alpha-D-glucan 4-alpha-D-[(1->4)-alpha-D-glucano]-transferase (cyclizing); 1,4-alpha-D-glucan 4-alpha-D-(1,4-alpha-D-glucano)-transferase (cyclizing); 2.4.1.19-RXN.c; BMA; Bacillus macerans amylase; CGTase; alpha-1,4-glucan 4-glycosyltransferase, cyclizing; alpha-cyclodextrin glucanotransferase; alpha-cyclodextrin glycosyltransferase; beta-cyclodextrin glucanotransferase; cyclodextrin glucanotransferase; cyclodextrin glycosyltransferase; cyclomaltodextrin glucanotransferase; cyclomaltodextrin glucotransferase; cyclomaltodextrin glycosyltransferase; gamma-cyclodextrin glycosyltransferase; konchizaimu; neutral-cyclodextrin glycosyltransferase): 1-4-alpha-D-Glucan = Cyclodextrins
